CLDN23 (Homo sapiens): relations recorded in Comparative Toxicogenomics Database
This database curates links between chemicals and genes. Its gene-to-gene pairs are inferred by rule, often only because both genes are linked to the same chemical, so the cited papers may not show a direct effect.

CLDN23 has its expression controlled by NOG [PMID 27188386].
CLDN23 is affected by 5-aza-2'-deoxycytidine [PMID 21095227, 23300844]; Arsenic [PMID 32525701]; CGP 52608 [PMID 28238834]; N(alpha)-methyl-L-tryptophan [PMID 31054353]; Resveratrol [PMID 23557933]; benzo[a]pyrene [PMID 20106945, 22316170, 26001963, 27901495]; caffeine [PMID 35688186]; cisplatin [PMID 23300844]; copper(II) oxide [PMID 22077320]; copper(II) sulfate [PMID 19549813]; dorsomorphin [PMID 27188386]; entinostat [PMID 26272509, 27188386]; hydrogen peroxide [PMID 20044591]; iron dichloride [PMID 35984750]; menadione [PMID 20044591]; methotrexate [PMID 21678067]; methylmercury chloride [PMID 23103053, 28001369]; ochratoxin A [PMID 30763683]; panobinostat [PMID 26272509, 27188386]; paracetamol [PMID 21420995, 33387578]; phenylmercury acetate [PMID 26272509, 27188386]; quercitrin [PMID 25193878]; trichostatin A [PMID 24935251, 26272509, 27188386]; valproic acid [PMID 23179753, 24935251, 25979313, 26272509, 27188386, 28001369 and 1 more].
CLDN23 is in a complex with RORA.